# Alanyl-tRNA synthetase (alaS, PA0903); also called Alanine--tRNA ligase, AlaRS

Organism: Pseudomonas aeruginosa PAO1
Location: Cytoplasm
General function: Involved in nucleotide binding
Specific function: Edits incorrectly charged Ser-tRNA(Ala) and Gly- tRNA(Ala) but not incorrectly charged Ser-tRNA(Thr)

## Gene Ontology
Component: cell part; cytoplasm; intracellular part
Function: adenyl nucleotide binding; adenyl ribonucleotide binding; alanine-tRNA ligase activity; aminoacyl-tRNA ligase activity; ATP binding; binding; catalytic activity; ligase activity; ligase activity, forming aminoacyl-tRNA and related compounds; ligase activity, forming carbon-oxygen bonds; nucleic acid binding; nucleoside binding; nucleotide binding; purine nucleoside binding
Process: alanyl-tRNA aminoacylation; biosynthetic process; cellular macromolecule biosynthetic process; cellular macromolecule metabolic process; macromolecule biosynthetic process; macromolecule metabolic process; metabolic process; ncRNA metabolic process; RNA metabolic process; translation; tRNA aminoacylation; tRNA aminoacylation for protein translation; tRNA metabolic process